Smallbone2013 - Yeast metabolic model with modular rate law (BioModels BIOMD0000000472): Fructose and mannose metabolism
Organism: Saccharomyces cerevisiae S288C
2 reactions.
The model assigns no subsystems; reactions are grouped by the KEGG pathway of their KEGG reaction, so a group may be only a fragment of its pathway.

1. phosphomannomutase (r_0902)
   D-mannose 6-phosphate <=> D-mannose 1-phosphate  (cell)

2. mannose-1-phosphate guanylyltransferase (r_0722)
   D-mannose 1-phosphate + GTP <=> diphosphate + GDP-alpha-D-mannose  (cell)